ubiUV
Escherichia coli K-12 MG1655, RegulonDB 14.5

Location: 3301485-3303367, forward strand
Promoter sequences: the transcription start is the capital letter

Genes in order:
1. ubiU (b3158): ubiquinone biosynthesis protein UbiU
2. ubiV (b3159): ubiquinone biosynthesis protein UbiV

Transcription units:
- ubiU, ubiV. Weak evidence.
